Richards2016 - Genome-scale metabolic reconstruction of Methanococcus maripaludis (iMR539) (BioModels BIOMD0000001099): Formate Hydrogenase
Organism: Methanococcus maripaludis
1 reaction and 1 gene.

reaction | equation | compartment | EC | gene rule | PMID
rxn00157[c0]: Acetyl-CoA:formate C-acetyltransferase | CoA + Pyruvate → Acetyl-CoA + Formate | cytosol | 2.3.1.54 | MMP0580 | -